MNXR118078: reaction in the MetaNetX namespace

Reaction: acetyl-CoA + 9 malonyl-CoA + 21 H(+) + 13 NADPH = 9 CO2 + 13 NADP(+) + 10 CoA + (5Z,8Z,11Z,14Z,17Z)-eicosapentaenoate + 8 H2O
Mass and charge balanced.
Compounds:
- acetyl-CoA (MNXM1104266; chebi:57288), C23H34N7O17P3S, charge -4, SMILES CC(=O)SCCNC(=O)CCNC(=O)[C@H](O)C(C)(C)COP(=O)([O-])OP(=O)([O-])OC[C@H]1O[C@@H](N2C=NC3=C2N=CN=C3N)[C@H](O)[C@@H]1OP(=O)([O-])[O-]
- malonyl-CoA (MNXM1106093; chebi:57384), C24H33N7O19P3S, charge -5, SMILES CC(C)(COP(=O)([O-])OP(=O)([O-])OC[C@H]1O[C@@H](N2C=NC3=C2N=CN=C3N)[C@H](O)[C@@H]1OP(=O)([O-])[O-])[C@@H](O)C(=O)NCCC(=O)NCCSC(=O)CC(=O)[O-]
- H(+) (MNXM1; mnx:PROTON), H, charge 1, SMILES [H+]
- NADPH (MNXM738702; chebi:57783), C21H26N7O17P3, charge -4, SMILES NC(=O)C1=CN([C@@H]2O[C@H](COP(=O)([O-])OP(=O)([O-])OC[C@H]3O[C@@H](N4C=NC5=C4N=CN=C5N)[C@H](OP(=O)([O-])[O-])[C@@H]3O)[C@@H](O)[C@H]2O)C=CC1
- CO2 (MNXM13; chebi:16526), CO2, charge 0, SMILES O=C=O
- NADP(+) (MNXM5; chebi:58349), C21H25N7O17P3, charge -3, SMILES NC(=O)C1=CC=C[N+]([C@@H]2O[C@H](COP(=O)([O-])OP(=O)([O-])OC[C@H]3O[C@@H](N4C=NC5=C4N=CN=C5N)[C@H](OP(=O)([O-])[O-])[C@@H]3O)[C@@H](O)[C@H]2O)=C1
- CoA (MNXM727276; chebi:57287), C21H32N7O16P3S, charge -4, SMILES CC(C)(COP(=O)([O-])OP(=O)([O-])OC[C@H]1O[C@@H](N2C=NC3=C2N=CN=C3N)[C@H](O)[C@@H]1OP(=O)([O-])[O-])[C@@H](O)C(=O)NCCC(=O)NCCS
- (5Z,8Z,11Z,14Z,17Z)-eicosapentaenoate (MNXM727959; chebi:58562), C20H29O2, charge -1, SMILES CC/C=C\C/C=C\C/C=C\C/C=C\C/C=C\CCCC(=O)[O-]
- H2O (WATER; mnx:WATER), H2O, charge 0, SMILES [H]O[H]
EC numbers: 2.3.1

The same reaction in each source database:
- MetaCyc RXN-13431: acetyl-CoA + 9 malonyl-CoA + 13 NADPH + 21 H+ => (5Z,8Z,11Z,14Z,17Z)-icosapentaenoate + 9 CO2 + 10 coenzyme A + 8 H2O + 13 NADP+
- ModelSEED rxn47527: 13 NADPH + Acetyl-CoA + 21 H+ + 9 Malonyl-CoA = 8 H2O + 13 NADP + 10 CoA + 9 CO2 + Eicosapentaenoic acid
